Probable ATP-dependent RNA helicase DDX46 (gene DDX46, UniProt Q7L014, HMDBP11677, locus 5q31.1); also called DEAD box protein 46, PRP5 homolog

Organism: Homo sapiens
EC: 3.6.4.13
Specific function: Plays an essential role in splicing, either prior to, or during splicing A complex formation.

Associated metabolites:
Adenosine triphosphate; Water; ADP; Phosphate

Pathways:
Spliceosome (map03040)

Gene Ontology:
Biological process: RNA splicing; mRNA processing
Cellular component: nucleolus; Cajal body; nuclear speck
Molecular function: ATP-dependent helicase activity; RNA binding; ATP binding